Gusb, Ccl2, Naglu mouse PMID:17911106
GO-CAM causal activity model. Organism: Mus musculus.

Activities:
1. activity of Gusb [mutant phenotype: PMID 17911106]
   is causally upstream of or within energy homeostasis [mutant phenotype: PMID 17911106]
2. activity of Ccl2 [mutant phenotype: PMID 17911106]
   is causally upstream of or within energy homeostasis [mutant phenotype: PMID 17911106]
3. activity of Naglu [mutant phenotype: PMID 17911106]
   is causally upstream of or within energy homeostasis [mutant phenotype: PMID 17911106]

Gene products: Ccl2, Gusb, Naglu